Caption: A time-dependent and metabolic pathway for woody biomass biodegradation in termite gut
Paper: Environmental and Human Health Impact of Disposable Face Masks During the COVID-19 Pandemic: Wood-Feeding Termites as a Model for Plastic Biodegradation. Rania Al-Tohamy, et al. Appl Biochem Biotechnol. 2022 Nov 12 ;195(3):2093-2113. PMC9652579, F8
Pathway figure: Environmental and Human Health Impact of Disposable Face Masks During the COVID-19 Pandemic: Wood-Feeding Termites as a Model for Plastic Biodegradation
